2,2',4,4'-tetrabromodiphenyl ether (part 1 of 3)
Homo sapiens, Comparative Toxicogenomics Database, MeSH C511295

2,2',4,4'-tetrabromodiphenyl ether results in decreased expression of protein:
- AAK1, AAR2, AARS1, ABAT, ABCF1, ABI1, ACAP2, ACO2, ACSL4, ACSS2, ACTBL2, ACTR10, ADAP2, ADAR, ADPGK, ADRM1, ADSS1, ADSS2, AFDN, AGO3, AGRN, AHCYL1, AHCYL2, AKR1A1, ALMS1, AMBP, AMDHD2, ANAPC4, ANK1, ANXA11, AP1G2, AP2S1, APMAP, APPL1, APPL2, ARAP1, ARF5, ARFIP1, ARHGAP26, ARHGAP5, ARHGDIA, ARHGEF1, ARHGEF2, ARHGEF6, ARHGEF7, ARID1A, ARL1, ARL8A, ARRB1, ASAP1, ASH2L, ATG3, ATG7, ATL2, ATP1A1, ATP2B1, ATP2B4, ATP5F1A, ATP6V1D, ATXN10, BAG6, BCAP31, BCL9L, BCOR, BGN, BHMT, BOP1, BRAT1, BRCC3, BROX, BTK, BZW1, C1QTNF3, C4BPA, C6orf47, CAP2, CAPN2, CAPN7, CARHSP1, CARMIL1, CARNS1, CASP1, CATSPERG, CAVIN2, CCDC33, CD14, CDK2, CDK5RAP3, CDK9, CDYL, CHAT, CHD3, CHD4, CLIC2, CLIP1, CLTA, CMPK1, CMTR1, CNGB1, CNP, COASY, COG3, COG7, COL7A1, COMMD4, COMT, COPB2, COPZ1, CORO1A, CORO7, CPSF2, CPSF6, CPVL, CRIP2, CS, CSNK2A1, CSNK2A2, CTDSPL2, CTNNB1, CTPS1, CTSG, CUL3, CUX1, CYB5R2, CYB5R3, CYP11A1, DAB2, DBNL, DCHS1, DCN, DCPS, DDRGK1, DDT, DDX1, DDX17, DDX18, DDX19A, DDX3X, DDX5, DDX60, DENND4B, DHX15, DHX29, DHX36, DHX38, DHX8, DIAPH2, DICER1, DIP2B, DIS3 (PMID 31675489)
- DNAH17, DNAJB1, DNAJC10, DNAJC13, DNM2, DNM3, DNMT1, DNMT3A, DOCK1, DOCK11, DOCK5, DOCK8, DOCK9, DOP1B, DPP9, DPYSL3, DRG1, DYNC1LI1, DYNC1LI2, DYNC2H1, DYNLL1, EEA1, EEF1E1, EEFSEC, EFEMP1, EFHD1, EFL1, EGFR, EHBP1L1, EHD4, EIF1AX, EIF2A, EIF2B1, EIF2B4, EIF2B5, EIF2S2, EIF3G, EIF3H, EIF3K, EIF5A, EIF5B, ELMO1, ELMO2, ELOB, EMG1, EML2, ENDOD1, ENGASE, EPB41L1, EPM2AIP1, EPN1, EPS15, EPS15L1, EPS8L1, EPS8L2, ERBIN, ERICH3, ESAM, ESRRA, ESYT2, ETFA, ETFB, EXOC1, EXOC2, EXOC3, EXOC4, EXOC6B, EXOC8, FAM91A1, TSLIG3A, FARSA, FARSB, FASN, FBN1, FBN3, FBXL18, FBXO7, FDPS, FETUB, FGD3, FGD4, FIS1, FLAD1, FLII, FLOT1, FLOT2, FMNL2, FMOD, FMR1, FN3K, FNIP2, FUS, FXR2, GAK, GAPVD1, GBE1, GBP2, GDF15, GFPT1, GFUS, GGA1, GGH, GIPC1, GLB1, GLYR1, GMPPB, GMPR2, GNB2, GNE, GOLGA4, GORASP2, GPC3, GRWD1, GSDME, GSK3A, GSTK1, GSTM2, GTF2H1, GTF2H3, GTF3C4, GUCY1B1, GYG1, H2AC21, HACE1, HADHA, HAT1, HBD, HBM, HDGFL2, HEATR5A, HEATR5B, HEBP1, HECTD1, HERC4, HIP1R, HNRNPA3, HNRNPR, HNRNPUL1, HPGDS, HSD17B10, HSD17B2, HSPH1, HTATIP2, HTATSF1, HTRA1, HTT, IDE, IDH3A, IDO1, IFIT1 (PMID 31675489)
- IGF2BP2, IGF2R, IGHA2, IGHG3, IGHV3-15, IGHV3-66, IGHV5-51, IGKV1-6, IGKV1D-39, IGKV4-1, ILK, IMPDH2, INPPL1, INTS9, IPO11, IPO13, IPO4, IPO8, IRS2, ISOC1, IST1, ITIH3, ITPA, IWS1, KANK2, KCMF1, KCTD21, KDM1A, KIAA1614, KLC4, KPNA1, KPNA2, KPNA6, LAMTOR1, LAMTOR2, LARP4B, LARS1, LASP1, LGALS1, LGMN, LIMA1, LIMS1, LIN28B, LONP1, LRBA, LRP1B, LRRC1, LRRC40, LRRC41, LRRC59, LSM2, LTN1, LUM, LYPLA1, LYPLA2, LYPLAL1, MAD1L1, MAGEA10, MAGED2, MAP1S, MAP2K1, MAP2K2, MAP2K4, MAP3K4, MAP4, MAPK1, MAPK3, MAPRE2, MARCHF6, MARK2, MARS1, MAT1A, MAT2A, MBD3, MBL2, MBTPS1, MCM2, MCM4, MED12L, MGLL, MICAL1, MICALL1, MMP19, MMP2, MMS19, MPP7, MPST, MROH1, MTA1, MTAP, MTHFD1, MTM1, MTMR10, MTOR, MUC16, MVB12B, MX1, MYBBP1A, MYCBP2, MYEF2, MYG1, MYH10, MYH11, MYH2, MYL12B, MYL9, MYO1B, MYO1C, MYO1E, NAA10, NAA15, NAE1, NAGA, NAGLU, NAIP, NASP, NAT10, NAXD, NBEAL2, NCBP1, NCKAP1L, NDRG1, NEK7, NELFCD, NELFE, NF1, NFKB1, NHERF1, NIT1, NMNAT1, NNMT, NOMO2, NOP58, NOS3, NPLOC4, NSUN2, NUBP2, NUDT16, NUDT16L1, NUP37, OAS3, OBSCN, OGA, OGT, OPHN1, OSBPL11, OSBPL1A, OSBPL2, OSBPL8, OTUB1 (PMID 31675489)
- PABPC4, PACSIN2, PACSIN3, PALD1, PANK4, PAPOLA, PAPSS2, PARP14, PARVA, PARVB, PCMT1, PCNA, PCYOX1, PDE12, PDLIM2, PDLIM5, PDS5A, PDS5B, PEG10, PFAS, PFKM, PFKP, PFN2, PGM3, PGRMC2, PHGDH, PHIP, PHPT1, PHYHIPL, PI4KA, PICALM, PIK3CB, PIK3R1, PIK3R2, PIK3R4, PIP4K2A, PLAA, PLCG1, PLCG2, PLD3, PLEKHO2, PLOD1, PLS1, POFUT2, POLR1C, POLR2A, POLR2E, POLR3A, POLR3C, POLR3E, POR, POTEC, PPA1, PPFIA1, PPIH, PPL, PPP1CC, PPP1R12A, PPP1R8, PPP2R1B, PPP2R2A, PPP2R5C, PPP2R5D, PPP2R5E, PPP4C, PPP4R3A, PPP4R3B, PPP6C, PPP6R1, PPP6R3, PRDX5, PREP, PRG2, PRKAA1, PRKAB1, PRKACB, PRKDC, PRKRA, PRP4K, PRPF31, PRPF38A, PRPF4, PRPF8, PRPSAP2, PSG1, PSG6, PSMD4, PSMD8, PSPC1, PTGES2, PTPN12, PTPN23, PTPN6, PTPRF, PUM3, PYGM, QARS1, QDPR, QNG1, RAB11FIP1, RAB2B, RAB3GAP1, RAB5A, RABGAP1, RAD21, RAE1, RALA, RALB, RALGAPB, RANBP9, RANGAP1, RBM39, RBM8A, RCC1, RCN1, RCN2, RCOR1, RECQL, RGN, RHEB, RHOC, RIF1, RIGI, RIOX2, RNASE1, RNF20, RNF40, RNMT, RNPEP, ROCK1, RP1, RP1L1, RPL10, RPL13, RPL14, RPL18, RPL23, RPL24, RPL3, RPL31, RPL4, RPL5, RPL7, RPL7A, RPLP1, RPN2, RPS11, RPS13, RPS15A, RPS17 (PMID 31675489)
- RPS2, RPS26, RPS3A, RPS4X, RPS9, RPTOR, RRM1, RSF1, RTL9, RTN3, RTRAF, RYR1, S100A10, S100A11, SAP18, SAR1A, SBDS, SCRIB, SCRN2, SCYL1, SEC13, SEC22B, SEC23B, SEC24A, SEC24B, SEC24D, SEC31A, SELENOF, SEPHS1, SEPTIN10, SF3A2, SF3B2, SF3B4, SFTPD, SGTA, SH3GL1, SHBG, SIPA1L2, SIRT2, SKIC2, SKIC3, SKP1, SLC26A2, SMARCA2, SMARCD2, SMC1A, SNRPA1, SNRPB2, SNX1, SNX17, SNX18, SNX9, SORBS1, SPAG5, SPP2, SPR, SPTBN2, SRP68, SRRT, SRSF11, SRSF3, SRSF7, SSH3, SSRP1, STARD10, STAT1, STAT5B, STAT6, STIP1, STK26, STK3, STRN3, STX7, STXBP1, SULT1A4, SUMF2, SUPT16H, SUPT5H, SURF4, SUZ12, SYK, SYNE2, SYNJ1, SZT2, TACC2, TAGLN2, TAGLN3, TARDBP, TBC1D10A, TCF20, TES, TEX13C, TFG, TGFB1, THBS4, THOC2, TIGAR, TIPRL, TKFC, TLE3, CNOT12, TNPO1, TNPO2, TNS1, TNXB, TOLLIP, TOP2B, TPR, TRA2A, TRA2B, TRAPPC10, TRIM16, TRIM25, TRIM33, TRIM56, TRIP10, TRIP12, TRMT1L, TRMT61A, TTC38, TTLL12, TTN, TUBA8, UBA6, UBAC1, UBE2O, UBE3C, UBR4, UFD1, UFSP2, UGGT2, UNC13D, UPF1, USP10, USP15, USP24, USP5, USP9X, VAPA, VCPIP1, VPS11, VPS16, VPS18, VPS25, VPS33B, VPS36, VPS45, VPS4A, VPS4B, VRK1 (PMID 31675489)
- VTA1, VWA5A, VWA8, WAPL, WASHC5, WASL, WDFY1, WDR13, WDR43, WDR5, WDR81, WDR82, WDR91, WIPI1, XIRP2, XPC, XPO5, XPOT, XRCC1, XYLT1, YARS1, YWHAB, ZC3H4, ZC3HAV1L, ZNF185, ZNF281 (PMID 31675489)
- CASP3, CASP9 (PMID 27060917)
- CDH1, TJP1 (PMID 25784559)
- BCL2 (PMID 22543052)
- ESR1 (PMID 26988655)

2,2',4,4'-tetrabromodiphenyl ether results in increased expression of mRNA:
- ADAM21, APOBEC3A, APOBEC3B, ARNT2, ATP13A3, ATP6V1C2, BRMS1L, CALU, CCL18, CCL2, CCL7, CCRL2, CEMIP, CRYBB1, CTSL, CXCL1, CXCL2, CXCL3, CXCL5, CYP27B1, DHRS9, DLGAP4, EMP1, FABP5, FCER2, FFAR2, FGFBP1, FNIP2, FOLH1, NCS1, GALNT18, HAMP, HERC5, HERC6, HRH1, HS3ST2, HSD3B7, IFI44, IFI44L, IFI6, IFIT1, IFIT2, IFIT3, IL1R1, IRF9, ISG15, ITSN1, JAKMIP2, KCNJ5, KITLG, LGMN, NEURL3, LY6E, MARCO, MET, MGLL, MIPEP, MMP19, MREG, MSC, MSR1, MX1, MX2, MYO1E, NALF2, NRP2, OAS1, OAS2, OAS3, P2RX7, PARP14, PARP9, PCDHGA8, PCOLCE2, PCSK6, PHLDA1, PLIN2, PLPP3, PPARG, PPBP, PRSS22, PSORS1C2, PTX3, RAB3IL1, RSAD2, SCARB2, SERPINB2, SGO1, SGPP2, SLC1A3, SPINK1, SPOCD1, SPP1, TDO2, TFPI2, TKTL1, TM4SF19, TMEM158, TMT1B, TUBB3, UMODL1, USP18, VWA5A, XAF1, YWHAE, ZC3H12C, ZNF445 (PMID 23146750)
- ABHD14A-ACY1, AHR, CBLN1, CHRNB4, CNTN2, CYP1A1, DLX5, FZD8, IGFBP3, LRRC4C, NES, PAX6, POC1B-GALNT4, PTCD1, RELN, SLIT1, SOX1, SOX2, SOX3, TFAP2A, TMEM183BP, WNT8B, ZHX1-C8orf76, ZIC1, ZIC3 (PMID 31326446)
- ANXA1, ANXA3, DHCR7, EGR1, EYA4, FAM241A, GRIA1, LAMP3, MIR635, MXD1, NFE2L2, NIBAN1, NRCAM, SERPINE1, SGCG, SLFN5, SPX, TAC1, TCIM, THRB, UNC5B, UPP1, USP53, WIPI1, ZFP36 (PMID 31173147)
- CCNA2, CCNB1, CCND1, CCNE1, CCNH, CDC25A, CDK1, CDK2, CDK4, CDK6, CDK7, CDKN1A, CDKN2B, CDKN2C, CDKN2D, E2F1, E2F2, RAF1, RB1 (PMID 26988655)
- AKR1C2, AOX1, DUSP1, GCLM, GPX1, GSR, HMOX1, NOX5, PRNP, PTGS2, SELENOP, SLC7A11, SQSTM1, SRXN1 (PMID 25305463)
- BAD, BAK1, BBC3, BCL2L2, BIRC6, CASP1, CASP4, CFLAR, DIABLO, MCL1, RIPK2, TNF, TNFRSF21 (PMID 27589474)
- BAX, DDIT3, ERN1, HSPA5, MAPK8, XBP1 (PMID 22543052)
- CASP8, NFKBIA, PRDX1, PTGS1, SOD2, TNFRSF1A (PMID 26808241)
- AURKA, FOXM1, PDZK1, PGR, TFF1 (PMID 30796839)
- ACTA2, CXCL6, TGFB1, VIM (PMID 39922519)
- ANGPTL4, CD36, FABP4, RXRG (PMID 35575305)
- CASP12, CASP3, CYCS, DAPK1 (PMID 19022289)
- GREM1, MMP1, PLAC4 (PMID 30202865)
- IL1B, MLKL, RIPK3 (PMID 37357614)
- MUC5AC, MUC5B, NOX4 (PMID 31622892)
- CXCL8, IL6 (PMID 24296301)
- CYP2B6, CYP3A4 (PMID 24218150)
- DNM1L, FIS1 (PMID 30714368)
- CRH (PMID 28189027)
- CYP11B1 (PMID 25765474)
- GCLC (PMID 25659769)
- MMP3 (PMID 32142752)
- MMP9 (PMID 25784559)
- XRCC3 (PMID 18948301)

2,2',4,4'-tetrabromodiphenyl ether analog results in increased expression of mRNA:
- AARS1, ACAD11, ACBD3, ADPRM, AHSA2P, AKAP17A, ALDH8A1, ARG2, ARHGEF7, ARIH2OS, ARL5B, ASNS, ATF3, ATP6AP1L, BHLHE40, BHLHE41, BLOC1S3, BNIP1, C1orf54, C1QTNF1, C9orf72, CARD18, CARS1, CCDC163, CCN1, CCNB1IP1, CCNL1, CCNO, CCT6A2P, CDR2, CEBPD, CEBPG, CHAC1, CHST7, CIRBP, CLEC4A, CLIP4, CLK3, COL8A2, CPAMD8, CPEB2, CPEB4, CREBRF, CREBZF, CTTN, CYP1B1, DDIT3, DDIT4, DMGDH, DNAJB9, DNAJC3, EGR1, EIF2AK3, EIF3B, EPB41L4A-AS1, ESRP1, FAM76B, FBLL1, FBN2, FBXO16, FBXO45, FEM1B, FHL2, FICD, FOXO3, FUS, GAD1, GADD45A, GAS5, GFPT1, GMPPB, GOLPH3L, GPC4, GPR158, GUCA1B, GUSBP1, HAPSTR1, HK2, HNRNPD, HRK, HS3ST3B1, HSPA5, HSPBAP1, IFRD1, INHBE, IRF2BP2, JMY, KDELR2, KIAA1958, KLF9, KLHL24, KLHL28, LARP1B, LATS2, LCORL, LPXN, MAFF, MARS1, MBNL2, MCEE, MCTP2, MEF2D, MPHOSPH8, MTHFD1L, MTSS1, MX1, MXD1, MYL6, MYLK, N4BP2L2, NFIL3, NHSL1, NPR3, NR1H4, NR4A1, NSD3, NUP58, PACRGL, PARD3, PCK2, PDCD5, PGM2L1, PGM3, PIM1, PLPP5, PPP1R15A, PRKAB2, PROX1, PRPSAP1, PRRC1, PSAT1, PTP4A1, RAB39B, RABGGTB, RBM33, RGS7, RNF113A, RWDD2A, SARNP, SARS1, SDCBP2, SEC24A, SEC24D, SESN2, SFXN3, SHMT2, SLC25A25, SLC3A2, SLC43A1, SLC7A11 (PMID 19095052)
- SMIM7, SNHG1, SNHG12, SNHG29, SNHG32, SNHG8, SNRPA1, SORBS2, SOX30, SPRY2, STX3, SYNE1, TAF1D, TANC2, TBC1D22A, TBL2, TDH, TFRC, TGDS, THAP2, TICAM2, TIPARP, TLN1, TMEM39A, TMEM50B, TMPRSS15, TNFRSF10B, TNFSF13B, TRIB1, TRIB3, TRNAU1AP, TUBE1, U2AF1L4, UAP1L1, UFM1, UHRF2, VAMP4, WARS1, WHRN, WIPI1, XBP1, YARS1, YPEL2, YRDC, ZBTB10, ZBTB2, ZBTB21, ZC3H6, ZFAND1, ZFAND2A, ZFPL1, ZNF133, ZNF24, ZNF26, ZNF396, ZNF432, ZNF550, ZNF836, ZNF93, ZRSR2P1, ZSCAN18, ZXDC (PMID 19095052)

2,2',4,4'-tetrabromodiphenyl ether results in increased expression of protein:
- ACP1, ACSS1, ADPRH, AFP, AKAP13, ALDH1A1, APEH, AQR, ARFGEF1, ARHGAP45, BAG3, BCAM, C7, CAD, CD109, CDC42BPB, CERCAM, CFH, COG6, COL12A1, COL15A1, COL2A1, COL5A1, COMMD1, CPB2, CTNNA2, CUL4B, DDX3Y, DHPS, DLST, DRG2, DSG2, ECH1, EDEM3, ELAVL1, EML1, ENPP1, EPHX2, ERVFRD-1, F13B, FBL, FCN1, FCN2, FCN3, FEN1, GET4, GH2, GIMAP4, GLUL, GNB1, GOLT1B, H1-2, H1-4, H2AC1, HADH, HDAC6, HGF, HNRNPDL, HSPA12B, IGKV1D-33, ISYNA1, ITGB4, KHSRP, LAMC3, LANCL2, LBP, MAGOH, MAN1A1, MCAM, MDC1, MDH2, MMP1, MMRN1, MRC1, MRI1, NADSYN1, NCEH1, NCF2, NELFB, NHLRC2, NPEPL1, OGDH, OSGEP, P4HA1, PGM2, PLEKHF1, PLOD3, PLTP, PNP, PPP4R2, PPT1, PRKCSH, PSMD10, PSME3, PTER, PTX3, QSOX1, RAI14, RANBP6, RAP1A, RDX, RIC8A, RMDN3, RPS12, SAMD9L, SCARB2, SERPINA10, SH3GLB1, SLC44A1, SNRNP40, SNRPD3, SNX8, SOD3, ST13P5, STC1, TAGLN, TP53BP1, TSC22D4, TSN, TWF2, UAP1, UBA5, VCAN, VPS13C, VPS52 (PMID 31675489)
- BUD31, ILK, ITGA1, ITGB1, MAN2B2, NFKB1, PRDX2, PRDX3, SH3BGRL2, SNX17, TOR1A (PMID 37385330)
- CDK1, CDK2, CDK4, CDK7, E2F1, E2F2, ESR2 (PMID 26988655)
- BCL2L1, CASP6, TNF, TNFRSF1A (PMID 27589474)
- CASP12, CASP3, CYCS (PMID 19022289)
- CCND1, PCNA, PRKDC (PMID 22233939)
- CXCL8, MUC5AC, MUC5B (PMID 31622892)
- CD36, FABP4 (PMID 35575305)
- DDIT3, ERN1 (PMID 22543052)
- BECN1 (PMID 38101597)
- CRH (PMID 28189027)
- MMP9 (PMID 25784559)
- PTGS2 (PMID 26026498)
- SLC16A2 (PMID 37116683)

2,2',4,4'-tetrabromodiphenyl ether results in decreased expression of mRNA:
- ABHD2, ACSBG2, ACTL7B, ACTRT2, ADAMTSL5, ADIPOQ, ALOX5, ALPL, ANG, AOC2, ASGR2, ATG14, C1QTNF5, CCR2, CD1D, CEL, CLEC10A, CLEC4D, CLEC4E, CLMN, COL23A1, CREB5, CTNND1, DEPDC7, DOCK7, DRC10, DUSP9, EFCC1, FAM131B, FBXO24, FCN1, FCN2, FES, FZD9, GAPT, GEN1, GGTA1, GPER1, GPR34, GTF2H5, HKDC1, HOXB9, HSD11B2, IL37, KAT6B, LRFN1, LTB4R2, MAGEE1, MAN2A1, MDFI, MESP1, MMP11, MTARC2, NME8, NRG1, OSM, P3H2, P3H4, PKIB, PLB1, PTGS2, RAB3C, RASL10B, RCAN2, RIN3, RNASE4, RNF207, RPGRIP1, SCAMP5, SELENOP, SEMA6A, SERPINF1, SIX5, SOX15, SYMPK, TLR6, TLR7, TRAM2, TTC23, TUB, UNC5B, VSIG4, ZNF697, ZNF784 (PMID 23146750)
- APOBEC3C, CDCA3, CDCA8, CDK1, CKAP2L, CYP26A1, D21S2088E, DLGAP5, FAM111B, SACK1D, H1-6, H2BC13, H3C13, KIF20A, KNL1, LPAR4, MKI67, MMRN1, NDC80, NEK2, PAX6, PVALB, RNY3P8, SNHG3, SPAG5, TACC3, THRA, TXNIP (PMID 31173147)
- BBC3, BCL2L1, BID, BIRC2, CASP8AP2, CASP9, RIPK1, TNFRSF10A, TRADD, XIAP (PMID 27589474)
- CYP1A1, CYP2E1, ERCC1, IL1B, IL6, NFKB1, RAD50, TNF (PMID 26808241)
- ATP5MF-PTCD1, GALNT4, GDF7, SERF1A, TRIM39-RPP21, WNT2B (PMID 31326446)
- ATAD3, MFN2, TSPO, VDAC1 (PMID 30714368)
- DHCR24, GSR, PTGS1 (PMID 25305463)
- FABP7, HMGCS1, SCD (PMID 30202865)
- ABCA1, ABCG1 (PMID 35575305)
- CDH1, TJP1 (PMID 25784559)
- CMTM7, MBP (PMID 33969458)
- BCL2 (PMID 22543052)
- DIO3 (PMID 37116683)
- E2F3 (PMID 26988655)
- GRIN2C (PMID 32756504)
- NQO1 (PMID 25659769)
- XRCC1 (PMID 18948301)

2,2',4,4'-tetrabromodiphenyl ether analog results in decreased expression of mRNA:
- ABCB9, ADRA2A, AQP11, ARHGAP11A, ARHGEF39, ARMH4, ARSB, ASB4, ATPAF1, ATPSCKMT, B4GALT5, BCCIP, BLOC1S1, BMP2K, BRD7, BRI3BP, C11orf87, C1QL1, CABP7, CACNA1G, CALM3, CARD6, CCNF, CD59, CD83, CDH11, CEMIP, CEMIP2, CENPI, COL1A1, CROT, CTSC, CXCR4, DIPK1A, DKK1, DOLK, DPY19L1, DTNA, EFNA3, ELOVL2, ELOVL3, ELP6, EMP2, EMSY, ESS2, F2R, FASTKD5, FGFR1, FITM2, FZD1, GALNT4, GPR107, GPR183, GPR22, GPR61, GPRC5A, HNRNPM, HOXA11-AS, HSPA2, IMPA2, ING3, ISM1, KCNB1, KCTD1, KIF1B, LINGO1, LMNB1, LNPEP, LRP11, LRP3, MAN2C1, MARCKSL1, MAT2A, MED13, MEG3, MYH11, MYORG, NAP1L2, NASP, NAT1, NCOA5, NDP, NOTCH3, NRGN, NRP1, NT5DC2, NTAN1, NUDT11, NUP98, NXPH3, OGFRL1, OLFML2B, PCDH18, PCTP, PDK3, PHF20, PHTF1, PIAS2, PLXNA1, PPP2R1B, PRDM2, PROS1, PRRT3, PRSS35, PTGR1, RCAN3, RIMKLB, RNF213, RRM2, SAMHD1, SETMAR, SLC16A10, SLC24A5, SLC25A1, SLC27A4, SLC40A1, SLC4A8, SPC24, SPC25, SREBF1, SRGAP1, SRRT, SRSF2, SRSF3, ST8SIA4, SUSD5, FASTKD4, TESC, TMCC1, TMEM107, FAABTP, TMEM201, TMEM255A, TMEM51, TMEM70, TNRC18, TOMM40L, TOR1AIP2, TSHZ3, TUBB2A, VSTM4, ZC3H10, ZDHHC12, ZNF341, ZNF451, ZNF488, ZNF551, ZNF708, ZNF780A, ZNF780B (PMID 19095052)
- ZNF91, ZNRF1 (PMID 19095052)

2,2',4,4'-tetrabromodiphenyl ether affects the expression of mRNA:
- AKR1D1, CCNA2, CCNB1, CCNF, CDC25C, CDCA2, CH25H, CYP2B6, CYP51A1, HMGCR, INSIG1, KIF11, KIF15, KIF18A, KIF18B, KIF22, KIF23, KIF2C, KIF4A, KIF4B, LDLR, LSS, MVD, NDNF, NGF, NPC1, NQO1, NR3C1, NSDHL, SQLE (PMID 31173147)
- APAF1, BCL2L11, BOK, CASP7, CASP8, FADD, FAS, TNFRSF25, TNFSF10 (PMID 27589474)
- ATM, CDKN1B (PMID 26988655)

2,2',4,4'-tetrabromodiphenyl ether affects the methylation of gene:
- BCL7A, CEP170B, HOXB7, MAP4K5, MYORG, SEMA6B, STK38L (PMID 32653021)

2,2',4,4'-tetrabromodiphenyl ether metabolite results in increased expression of mRNA:
- CYP11A1, CYP11B2, CYP19A1, HSD17B1, HSD17B4, HSD3B2, STAR (PMID 18248924)

2,2',4,4'-tetrabromodiphenyl ether metabolite results in decreased expression of mRNA:
- CYP11A1, CYP17A1, HSD17B4, HSD3B2, STAR (PMID 18248924)
- DIO2 (PMID 26004626)

2,2',4,4'-tetrabromodiphenyl ether results in increased expression of:
- BAD, BCL2, HRK (PMID 25697951)
- MIR24-1 (PMID 37116683)

2,2',4,4'-tetrabromodiphenyl ether results in increased secretion of protein:
- MMP1, MMP3 (PMID 32142752)
- CCL3 (PMID 19211157)
- IL6 (PMID 25305463)

2,2',4,4'-tetrabromodiphenyl ether results in decreased secretion of protein:
- MMP2, MMP9 (PMID 32142752)
- CXCL8 (PMID 19211157)

2,2',4,4'-tetrabromodiphenyl ether results in increased activity of protein:
- ESR1 (PMID 19672399)
- NR1I2 (PMID 17324954)
- PPARG (PMID 26172262)

2,2',4,4'-tetrabromodiphenyl ether results in decreased activity of protein:
- ABCG2 (PMID 28031414)
- CASP9 (PMID 27589474)

2,2',4,4'-tetrabromodiphenyl ether results in increased phosphorylation of protein:
- AKT1 (PMID 25784559)
- PRKCA (PMID 26988655)

2,2',4,4'-tetrabromodiphenyl ether analog results in decreased activity of protein:
- CYP17A1 (PMID 16828825)
- CYP19A1 (PMID 16177243)

2,2',4,4'-tetrabromodiphenyl ether metabolite results in decreased activity of protein:
- CYP19A1 (PMID 18022659)
- SULT1E1 (PMID 23959441)

2,2',4,4'-tetrabromodiphenyl ether analog binds to protein:
- SERPINA7, TTR (PMID 20804816)

2,2',4,4'-tetrabromodiphenyl ether affects the activity of protein:
- CASP8 (PMID 27589474)

2,2',4,4'-tetrabromodiphenyl ether results in increased lipidation of protein:
- MAP1LC3B (PMID 38101597)

2,2',4,4'-tetrabromodiphenyl ether analog results in increased activity of protein:
- PPARG (PMID 28282128)

2,2',4,4'-tetrabromodiphenyl ether binds to protein:
- PPARG (PMID 25314719)

2,2',4,4'-tetrabromodiphenyl ether metabolite binds to protein:
- PPARG (PMID 25314719)

2,2',4,4'-tetrabromodiphenyl ether metabolite results in increased activity of protein:
- PPARG (PMID 26172262)

2,2',4,4'-tetrabromodiphenyl ether results in decreased methylation of promoter:
- TNF (PMID 26406892)

2,2',4,4'-tetrabromodiphenyl ether results in increased expression of mRNA modified form:
- XBP1 (PMID 22543052)

Interactions in context:
- 2,2',4,4'-tetrabromodiphenyl ether promotes the reaction [[sodium arsenite results in increased abundance of Arsenic] which results in increased expression of ACTA2 mRNA] (PMID 39922519)
- [sodium arsenite co-treated with and results in increased abundance of Arsenic] promotes the reaction [2,2',4,4'-tetrabromodiphenyl ether results in increased expression of ACTA2 mRNA] (PMID 39922519)
- 2-(4-morpholinyl)-8-phenyl-4H-1-benzopyran-4-one inhibits the reaction [2,2',4,4'-tetrabromodiphenyl ether results in increased phosphorylation of AKT1 protein] (PMID 25784559)
- [4-(6-bromo-1,3-benzodioxol-5-yl)-3a,4,5,9b-3H-cyclopenta(c)quinoline co-treated with 2-(4-morpholinyl)-8-phenyl-4H-1-benzopyran-4-one] inhibits the reaction [2,2',4,4'-tetrabromodiphenyl ether results in increased phosphorylation of AKT1 protein] (PMID 25784559)
- 4-(6-bromo-1,3-benzodioxol-5-yl)-3a,4,5,9b-3H-cyclopenta(c)quinoline inhibits the reaction [2,2',4,4'-tetrabromodiphenyl ether results in increased phosphorylation of AKT1 protein] (PMID 25784559)
- 2,2',4,4'-tetrabromodiphenyl ether analog binds to and results in decreased activity of AR protein (PMID 16601080)
- 2,2',4,4'-tetrabromodiphenyl ether binds to and results in decreased activity of AR protein (PMID 16601080, 23398518)
- 2,2',4,4'-tetrabromodiphenyl ether inhibits the reaction [Dihydrotestosterone results in increased activity of AR protein] (PMID 16005038, 19672399)
- 2,2',4,4'-tetrabromodiphenyl ether inhibits the reaction [AREG protein results in increased phosphorylation of EGFR protein] (PMID 39668266)
- [2,2',4,4'-tetrabromodiphenyl ether co-treated with hexabrominated diphenyl ether 153 co-treated with pentabrominated diphenyl ether 100] results in increased expression of AURKA mRNA (PMID 30796839)
- ERN1 protein affects the reaction [2,2',4,4'-tetrabromodiphenyl ether results in increased expression of BAX mRNA] (PMID 22543052)
- [2,2',4,4'-tetrabromodiphenyl ether affects the methylation of BCKDHA gene] which affects the expression of BCKDHA mRNA (PMID 32653021, 32653021)
- ERN1 protein affects the reaction [2,2',4,4'-tetrabromodiphenyl ether results in decreased expression of BCL2 mRNA] (PMID 22543052)
- 2,4,5,2',4',5'-hexachlorobiphenyl promotes the reaction [2,2',4,4'-tetrabromodiphenyl ether results in increased expression of CASP12 mRNA] (PMID 19022289)
- 2,4,5,2',4',5'-hexachlorobiphenyl promotes the reaction [2,2',4,4'-tetrabromodiphenyl ether results in increased expression of CASP12 protein] (PMID 19022289)
- 2,4,5,2',4',5'-hexachlorobiphenyl promotes the reaction [2,2',4,4'-tetrabromodiphenyl ether results in increased expression of CASP3 mRNA] (PMID 19022289)
- 2,4,5,2',4',5'-hexachlorobiphenyl promotes the reaction [2,2',4,4'-tetrabromodiphenyl ether results in increased expression of CASP3 protein] (PMID 19022289)
- 2,2',4,4'-tetrabromodiphenyl ether inhibits the reaction [Lipopolysaccharides results in increased secretion of CCL3 protein] (PMID 19211157)
- 2,2',4,4'-tetrabromodiphenyl ether inhibits the reaction [Lipopolysaccharides results in increased secretion of CCL4 protein] (PMID 19211157)
- [2,2',4,4'-tetrabromodiphenyl ether co-treated with hexabrominated diphenyl ether 153 co-treated with pentabrominated diphenyl ether 100] results in increased expression of CCNB1 mRNA (PMID 30796839)
- T 0070907 inhibits the reaction [2,2',4,4'-tetrabromodiphenyl ether results in increased expression of CD36 mRNA] (PMID 35575305)
- T 0070907 inhibits the reaction [2,2',4,4'-tetrabromodiphenyl ether results in increased expression of CD36 protein] (PMID 35575305)
- 2,2',4,4'-tetrabromodiphenyl ether promotes the reaction [[sodium arsenite results in increased abundance of Arsenic] which results in decreased expression of CDH1 mRNA] (PMID 39922519)
- [sodium arsenite results in increased abundance of Arsenic] promotes the reaction [2,2',4,4'-tetrabromodiphenyl ether results in decreased expression of CDH1 mRNA] (PMID 39922519)
- [2,2',4,4'-tetrabromodiphenyl ether affects the methylation of CHRNA3 gene] which affects the expression of CHRNA3 mRNA (PMID 32653021, 32653021)
- [2,2',4,4'-tetrabromodiphenyl ether co-treated with [sodium arsenite results in increased abundance of Arsenic]] results in increased expression of COL1A1 mRNA (PMID 39922519)
- 2-(2-amino-3-methoxyphenyl)-4H-1-benzopyran-4-one inhibits the reaction [2,2',4,4'-tetrabromodiphenyl ether results in increased expression of CRH mRNA] (PMID 28189027)
- bisindolylmaleimide inhibits the reaction [2,2',4,4'-tetrabromodiphenyl ether results in increased expression of CRH mRNA] (PMID 28189027)
- pyrazolanthrone inhibits the reaction [2,2',4,4'-tetrabromodiphenyl ether results in increased expression of CRH mRNA] (PMID 28189027)
- SB 203580 inhibits the reaction [2,2',4,4'-tetrabromodiphenyl ether results in increased expression of CRH mRNA] (PMID 28189027)
- 2,2',4,4'-tetrabromodiphenyl ether inhibits the reaction [Lipopolysaccharides results in increased secretion of CSF2 protein] (PMID 19211157)
- 2,2',4,4'-tetrabromodiphenyl ether promotes the reaction [[sodium arsenite results in increased abundance of Arsenic] which results in increased expression of CXCL6 mRNA] (PMID 39922519)
- [sodium arsenite results in increased abundance of Arsenic] promotes the reaction [2,2',4,4'-tetrabromodiphenyl ether results in increased expression of CXCL6 mRNA] (PMID 39922519)
- 2,2',4,4'-tetrabromodiphenyl ether promotes the reaction [[sodium arsenite results in increased abundance of Arsenic] which results in increased expression of CXCL8 mRNA] (PMID 39922519)
- 2,2',4,4'-tetrabromodiphenyl ether results in increased expression of and results in increased secretion of CXCL8 protein (PMID 24296301)
- Acetylcysteine inhibits the reaction [2,2',4,4'-tetrabromodiphenyl ether results in increased expression of CXCL8 mRNA] (PMID 31622892)
- Acetylcysteine inhibits the reaction [2,2',4,4'-tetrabromodiphenyl ether results in increased expression of CXCL8 protein] (PMID 31622892)
- 2,4,5,2',4',5'-hexachlorobiphenyl promotes the reaction [2,2',4,4'-tetrabromodiphenyl ether results in increased expression of CYCS mRNA] (PMID 19022289)
